Relations of Homo sapiens SYNJ2 in Recon X, through Pathway Commons
These relations were computed from reaction records, so a cited paper may support only one of the underlying steps.

SYNJ2 catalyses a step that follows the step catalysed by HCST [PMID 2174051, 7624799, 7713498, 8246984, 9113989, 10358929 and 2 more]; PI4K2A [PMID 7721860, 7761412, 9211928, 9367159, 10358929, 10764818 and 1 more]; PI4KB [PMID 7721860, 7761412, 9211928, 9367159, 10358929, 10764818 and 1 more]; PIK3CA [PMID 2174051, 7624799, 7713498, 8246984, 9113989, 9388224 and 4 more]; PIK3CB [PMID 2174051, 7624799, 7713498, 8246984, 9113989, 9388224 and 5 more]; PIK3CD [PMID 2174051, 7624799, 7713498, 8246984, 9113989, 9388224 and 3 more]; PIK3CG [PMID 2174051, 7624799, 7713498, 8246984, 9113989, 9388224 and 4 more]; PIK3R1 [PMID 2174051, 7624799, 7713498, 8246984, 9113989, 9388224 and 4 more]; PIK3R2 [PMID 2174051, 7624799, 7713498, 8246984, 9113989, 9388224 and 3 more]; PIK3R3 [PMID 2174051, 7624799, 7713498, 8246984, 9113989, 9388224 and 5 more]; PIK3R5 [PMID 2174051, 7624799, 7713498, 8246984, 9113989, 9388224 and 3 more].
SYNJ2 catalyses a step that precedes the step catalysed by HCST [PMID 7624799, 7713498, 7721860, 7761412, 8246984, 9113989 and 5 more]; PIK3C2A [PMID 7624799, 7713498, 7721860, 7761412, 8246984, 9113989 and 25 more]; PIK3C2B [PMID 7624799, 7713498, 7721860, 7761412, 8246984, 9113989 and 25 more]; PIK3C2G [PMID 7624799, 7713498, 7721860, 7761412, 8246984, 9113989 and 26 more]; PIK3CA [PMID 7624799, 7713498, 7721860, 7761412, 8246984, 9113989 and 24 more]; PIK3CB [PMID 7624799, 7713498, 7721860, 7761412, 8246984, 9113989 and 24 more]; PIK3CD [PMID 7624799, 7713498, 7721860, 7761412, 8246984, 9113989 and 24 more]; PIK3CG [PMID 7624799, 7713498, 7721860, 7761412, 8246984, 9113989 and 24 more]; PIK3R1 [PMID 7624799, 7713498, 7721860, 7761412, 8246984, 9113989 and 24 more]; PIK3R2 [PMID 7624799, 7713498, 7721860, 7761412, 8246984, 9113989 and 24 more]; PIK3R3 [PMID 7624799, 7713498, 7721860, 7761412, 8246984, 9113989 and 24 more]; PIK3R5 [PMID 7624799, 7713498, 7721860, 7761412, 8246984, 9113989 and 25 more]; PLCB3 [PMID 1644792, 2167438, 7607669, 7612006, 7633416, 7721860 and 21 more]; PLCB4 [PMID 1644792, 2167438, 7607669, 7612006, 7633416, 7721860 and 21 more]; PLCD1 [PMID 1644792, 2167438, 7607669, 7612006, 7633416, 7721860 and 20 more]; PLCD3 [PMID 1644792, 2167438, 7607669, 7612006, 7633416, 7721860 and 20 more]; PLCD4 [PMID 1644792, 2167438, 7607669, 7612006, 7633416, 7721860 and 20 more]; PLCE1 [PMID 1644792, 2167438, 7607669, 7612006, 7633416, 7721860 and 20 more]; PLCG1 [PMID 1644792, 2167438, 7607669, 7612006, 7633416, 7721860 and 21 more]; PLCG2 [PMID 1644792, 2167438, 7607669, 7612006, 7633416, 7721860 and 20 more]; PLCH1 [PMID 1644792, 2167438, 7607669, 7612006, 7633416, 7721860 and 20 more]; PLCH2 [PMID 1644792, 2167438, 7607669, 7612006, 7633416, 7721860 and 21 more]; PLCL1 [PMID 1644792, 2167438, 7607669, 7612006, 7633416, 7721860 and 20 more]; PLCXD2 [PMID 1644792, 2167438, 7607669, 7612006, 7633416, 7721860 and 20 more]; PLCZ1 [PMID 1644792, 2167438, 7607669, 7612006, 7633416, 7721860 and 20 more].
SYNJ2 controls consumption of 1-phosphatidyl-1D-myo-inositol 3,4,5-trisphosphate(7-) [PMID 10358929]; 1-phosphatidyl-1D-myo-inositol 4,5-bisphosphate [PMID 7721860, 7761412, 9388224, 10764818, 12915445].
SYNJ2 controls production of 1-phosphatidyl-1D-myo-inositol 3,4-bisphosphate(5-) [PMID 10358929]; 1-phosphatidyl-1D-myo-inositol 4-phosphate(3-) [PMID 7721860, 7761412, 10764818, 12915445].